Category: Gemistocytic astrocytoma
Organism: Homo sapiens
Source: DisGeNet, disease

Members (26):
1. ACVR1, AR, BRAF, DLL3, ESR1, ESR2, FGFR1, HEY1, HEY2, HGF, HIF1A, IDH2, KIAA1549, KRAS, LATS1, LATS2, MET, MMP3, MMP9, NCOA3, NDRG1, NF1, NOTCH1, NOTCH2, NTRK2, PTPN11